Schematic biosynthetic pathway for a variety of isoquinoline  alkaloids
Metabolic engineering of plant alkaloid biosynthesis. Fumihiko Sato, et al. Proc Natl Acad Sci U S A. 2001 Jan 2;98(1):367-372. PMC14596, Figure 2

Schematic biosynthetic pathway for a variety of isoquinoline alkaloids. 1, l-tyrosine decarboxylase; 2, phenolase; 3, l-tyrosine transaminase; 4, p-hydroxyphenylpyruvate decarboxylase; 5, (S)-norcoclaurine synthase; 6, (S)-adenosyl-l-methionine:norcoclaurine 6OMT; 7, (S)-adenosyl-l-methionine:coclaurine N-methyltransferase; 8, N-methylcoclaurine-4′-hydroxylase; 9, S-adenosyl-l-methionine: 3′-hydroxy-N-methylcoclaurine 4′OMT; 10, berberine bridge enzyme; 11, S-adenosyl-l-methionine:scoulerine 9-O-methyltransferase; 12, (S)-canadine synthase; 13, tetrahydroprotoberberine oxidase; 14, cheilanthifolin synthase.
